Transport of natrium, KA receptor
KEGG network element N01882, Homo sapiens
Type: Reference

## Definition
Glutamate -> GRIK -> Na+

## Steps
(1) Glutamate (L-Glutamate) activates GRIK (GRIK1, GRIK2, GRIK3, GRIK4, GRIK5).
(2) GRIK leads to Na+ (Sodium cation).

## Metabolites
L-Glutamate (C00025)
Sodium cation (C01330)

## Genes
GRIK1; glutamate ionotropic receptor kainate type subunit 1 (GeneID 2897)
GRIK2; glutamate ionotropic receptor kainate type subunit 2 (GeneID 2898)
GRIK3; glutamate ionotropic receptor kainate type subunit 3 (GeneID 2899)
GRIK4; glutamate ionotropic receptor kainate type subunit 4 (GeneID 2900)
GRIK5; glutamate ionotropic receptor kainate type subunit 5 (GeneID 2901)

## Network maps
Neuroactive ligand signaling (nt06544)

## Pathways
Glutamatergic synapse (hsa04724)
Neuroactive ligand signaling (hsa04082)

## References
Gass JT and Olive MF. Glutamatergic substrates of drug addiction and alcoholism. Biochem Pharmacol 75:218-65 (2008) doi:10.1016/j.bcp.2007.06.039
Pagonabarraga J et al. The role of glutamatergic neurotransmission in the motor and non-motor symptoms in Parkinson's disease: Clinical cases and a review of the literature. J Clin Neurosci 90:178-183 (2021) doi:10.1016/j.jocn.2021.05.056
